Coumestrol (part 7 of 8)
Homo sapiens, Comparative Toxicogenomics Database, MeSH D003375

- [Coumestrol co-treated with Resveratrol] results in increased expression of RET mRNA (PMID 19167446)
- [Coumestrol co-treated with 2,3-bis(3'-hydroxybenzyl)butyrolactone] results in increased expression of RFC2 mRNA (PMID 19167446)
- [Coumestrol co-treated with Resveratrol] results in increased expression of RFC2 mRNA (PMID 19167446)
- [Coumestrol co-treated with 2,3-bis(3'-hydroxybenzyl)butyrolactone] results in increased expression of RFC3 mRNA (PMID 19167446)
- [Coumestrol co-treated with Resveratrol] results in increased expression of RFC3 mRNA (PMID 19167446)
- [Coumestrol co-treated with 2,3-bis(3'-hydroxybenzyl)butyrolactone] results in increased expression of RFC4 mRNA (PMID 19167446)
- [Coumestrol co-treated with Resveratrol] results in increased expression of RFC4 mRNA (PMID 19167446)
- [Coumestrol co-treated with 2,3-bis(3'-hydroxybenzyl)butyrolactone] results in increased expression of RFC5 mRNA (PMID 19167446)
- [Coumestrol co-treated with Resveratrol] results in increased expression of RFC5 mRNA (PMID 19167446)
- [Coumestrol co-treated with 2,3-bis(3'-hydroxybenzyl)butyrolactone] results in decreased expression of RFTN1 mRNA (PMID 19167446)
- [Coumestrol co-treated with 2,3-bis(3'-hydroxybenzyl)butyrolactone] results in decreased expression of RGS2 mRNA (PMID 19167446)
- [Coumestrol co-treated with 2,3-bis(3'-hydroxybenzyl)butyrolactone] results in decreased expression of RHBDF1 mRNA (PMID 19167446)
- [Coumestrol co-treated with Resveratrol] results in decreased expression of RHBDF1 mRNA (PMID 19167446)
- [Coumestrol co-treated with 2,3-bis(3'-hydroxybenzyl)butyrolactone] results in increased expression of RHNO1 mRNA (PMID 19167446)
- [Coumestrol co-treated with Resveratrol] results in increased expression of RHNO1 mRNA (PMID 19167446)
- [Coumestrol co-treated with Resveratrol] results in increased expression of RHOBTB1 mRNA (PMID 19167446)
- [Coumestrol co-treated with 2,3-bis(3'-hydroxybenzyl)butyrolactone] results in decreased expression of RHOQ mRNA (PMID 19167446)
- [Coumestrol co-treated with Resveratrol] results in decreased expression of RHOQ mRNA (PMID 19167446)
- [Coumestrol co-treated with 2,3-bis(3'-hydroxybenzyl)butyrolactone] results in decreased expression of RHOT1 mRNA (PMID 19167446)
- [Coumestrol co-treated with Resveratrol] results in increased expression of RIBC2 mRNA (PMID 19167446)
- [Coumestrol co-treated with 2,3-bis(3'-hydroxybenzyl)butyrolactone] results in decreased expression of RMDN2 mRNA (PMID 19167446)
- [Coumestrol co-treated with 2,3-bis(3'-hydroxybenzyl)butyrolactone] results in increased expression of RMI1 mRNA (PMID 19167446)
- [Coumestrol co-treated with Resveratrol] results in increased expression of RMI1 mRNA (PMID 19167446)
- [Coumestrol co-treated with 2,3-bis(3'-hydroxybenzyl)butyrolactone] results in increased expression of RMI2 mRNA (PMID 19167446)
- [Coumestrol co-treated with Resveratrol] results in increased expression of RMI2 mRNA (PMID 19167446)
- [Coumestrol co-treated with 2,3-bis(3'-hydroxybenzyl)butyrolactone] results in increased expression of RNASEH2A mRNA (PMID 19167446)
- [Coumestrol co-treated with Resveratrol] results in increased expression of RNASEH2A mRNA (PMID 19167446)
- [Coumestrol co-treated with 2,3-bis(3'-hydroxybenzyl)butyrolactone] results in increased expression of RNF187 mRNA (PMID 19167446)
- [Coumestrol co-treated with 2,3-bis(3'-hydroxybenzyl)butyrolactone] results in decreased expression of RNF19A mRNA (PMID 19167446)
- [Coumestrol co-treated with 2,3-bis(3'-hydroxybenzyl)butyrolactone] results in increased expression of RNF26 mRNA (PMID 19167446)
- [Coumestrol co-treated with Resveratrol] results in increased expression of RNF26 mRNA (PMID 19167446)
- [Coumestrol co-treated with 2,3-bis(3'-hydroxybenzyl)butyrolactone] results in decreased expression of ROCK2 mRNA (PMID 19167446)
- [Coumestrol co-treated with 2,3-bis(3'-hydroxybenzyl)butyrolactone] results in increased expression of RPA1 mRNA (PMID 19167446)
- [Coumestrol co-treated with Resveratrol] results in increased expression of RPA1 mRNA (PMID 19167446)
- [Coumestrol co-treated with 2,3-bis(3'-hydroxybenzyl)butyrolactone] results in increased expression of RPA3 mRNA (PMID 19167446)
- [Coumestrol co-treated with Resveratrol] results in increased expression of RPA3 mRNA (PMID 19167446)
- [Coumestrol co-treated with 2,3-bis(3'-hydroxybenzyl)butyrolactone] results in increased expression of RPL39L mRNA (PMID 19167446)
- [Coumestrol co-treated with Resveratrol] results in decreased expression of RPRM mRNA (PMID 19167446)
- [Coumestrol co-treated with 2,3-bis(3'-hydroxybenzyl)butyrolactone] results in decreased expression of RRAGC mRNA (PMID 19167446)
- [Coumestrol co-treated with 2,3-bis(3'-hydroxybenzyl)butyrolactone] results in increased expression of RRM1 mRNA (PMID 19167446)
- [Coumestrol co-treated with Resveratrol] results in increased expression of RRM1 mRNA (PMID 19167446)
- [Coumestrol co-treated with 2,3-bis(3'-hydroxybenzyl)butyrolactone] results in increased expression of RRM2 mRNA (PMID 19167446)
- [Coumestrol co-treated with Resveratrol] results in increased expression of RRM2 mRNA (PMID 19167446)
- [Coumestrol co-treated with 2,3-bis(3'-hydroxybenzyl)butyrolactone] results in increased expression of RSRC1 mRNA (PMID 19167446)
- [Coumestrol co-treated with Resveratrol] results in increased expression of RSRC1 mRNA (PMID 19167446)
- [Coumestrol co-treated with 2,3-bis(3'-hydroxybenzyl)butyrolactone] results in decreased expression of RSU1 mRNA (PMID 19167446)
- [Coumestrol co-treated with Resveratrol] results in decreased expression of RUNDC3A mRNA (PMID 19167446)
- [Coumestrol co-treated with 2,3-bis(3'-hydroxybenzyl)butyrolactone] results in decreased expression of RUNDC3B mRNA (PMID 19167446)
- [Coumestrol co-treated with 2,3-bis(3'-hydroxybenzyl)butyrolactone] results in decreased expression of S100A10 mRNA (PMID 19167446)
- [Coumestrol co-treated with Resveratrol] results in decreased expression of S100A6 mRNA (PMID 19167446)
- [Coumestrol co-treated with 2,3-bis(3'-hydroxybenzyl)butyrolactone] results in decreased expression of S1PR3 mRNA (PMID 19167446)
- [Coumestrol co-treated with Resveratrol] results in decreased expression of S1PR3 mRNA (PMID 19167446)
- [Coumestrol co-treated with Resveratrol] results in increased expression of SAC3D1 mRNA (PMID 19167446)
- [Coumestrol co-treated with Resveratrol] results in increased expression of SACS mRNA (PMID 19167446)
- [Coumestrol co-treated with 2,3-bis(3'-hydroxybenzyl)butyrolactone] results in increased expression of SAE1 mRNA (PMID 19167446)
- [Coumestrol co-treated with 2,3-bis(3'-hydroxybenzyl)butyrolactone] results in decreased expression of SALL4 mRNA (PMID 19167446)
- [Coumestrol co-treated with Resveratrol] results in decreased expression of SALL4 mRNA (PMID 19167446)
- [Coumestrol co-treated with Resveratrol] results in decreased expression of SAMD4A mRNA (PMID 19167446)
- [Coumestrol co-treated with 2,3-bis(3'-hydroxybenzyl)butyrolactone] results in decreased expression of SASH1 mRNA (PMID 19167446)
- [Coumestrol co-treated with 2,3-bis(3'-hydroxybenzyl)butyrolactone] results in decreased expression of SAT1 mRNA (PMID 19167446)
- [Coumestrol co-treated with 2,3-bis(3'-hydroxybenzyl)butyrolactone] results in increased expression of SCARB1 mRNA (PMID 19167446)
- [Coumestrol co-treated with Resveratrol] results in increased expression of SCARB1 mRNA (PMID 19167446)
- [Coumestrol co-treated with 2,3-bis(3'-hydroxybenzyl)butyrolactone] results in decreased expression of SCARB2 mRNA (PMID 19167446)
- [Coumestrol co-treated with 2,3-bis(3'-hydroxybenzyl)butyrolactone] results in decreased expression of SCCPDH mRNA (PMID 19167446)
- [Coumestrol co-treated with Resveratrol] results in increased expression of SCD mRNA (PMID 19167446)
- [Coumestrol co-treated with Resveratrol] results in increased expression of SDC2 mRNA (PMID 19167446)
- [Coumestrol co-treated with Resveratrol] results in decreased expression of SELENBP1 mRNA (PMID 19167446)
- [Coumestrol co-treated with 2,3-bis(3'-hydroxybenzyl)butyrolactone] results in decreased expression of SELENOP mRNA (PMID 19167446)
- [Coumestrol co-treated with Resveratrol] results in decreased expression of SELENOP mRNA (PMID 19167446)
- [Coumestrol co-treated with 2,3-bis(3'-hydroxybenzyl)butyrolactone] results in increased expression of SEPHS1 mRNA (PMID 19167446)
- [Coumestrol co-treated with 2,3-bis(3'-hydroxybenzyl)butyrolactone] results in decreased expression of SERINC5 mRNA (PMID 19167446)
- [Coumestrol co-treated with 2,3-bis(3'-hydroxybenzyl)butyrolactone] results in increased expression of SF1 mRNA (PMID 19167446)
- [Coumestrol co-treated with 2,3-bis(3'-hydroxybenzyl)butyrolactone] results in increased expression of SF3B3 mRNA (PMID 19167446)
- [Coumestrol co-treated with 2,3-bis(3'-hydroxybenzyl)butyrolactone] results in increased expression of SFN mRNA (PMID 19167446)
- [Coumestrol co-treated with Resveratrol] results in increased expression of SFR1 mRNA (PMID 19167446)
- [Coumestrol co-treated with 2,3-bis(3'-hydroxybenzyl)butyrolactone] results in increased expression of SFXN2 mRNA (PMID 19167446)
- [Coumestrol co-treated with Resveratrol] results in increased expression of SFXN2 mRNA (PMID 19167446)
- [Coumestrol co-treated with 2,3-bis(3'-hydroxybenzyl)butyrolactone] results in decreased expression of SGCG mRNA (PMID 19167446)
- [Coumestrol co-treated with Resveratrol] results in decreased expression of SGCG mRNA (PMID 19167446)
- [Coumestrol co-treated with 2,3-bis(3'-hydroxybenzyl)butyrolactone] results in increased expression of SGK3 mRNA (PMID 19167446)
- [Coumestrol co-treated with Resveratrol] results in increased expression of SGK3 mRNA (PMID 19167446)
- [Coumestrol co-treated with 2,3-bis(3'-hydroxybenzyl)butyrolactone] results in increased expression of SGO1 mRNA (PMID 19167446)
- [Coumestrol co-treated with Resveratrol] results in increased expression of SGO1 mRNA (PMID 19167446)
- [Coumestrol co-treated with 2,3-bis(3'-hydroxybenzyl)butyrolactone] results in increased expression of SGO2 mRNA (PMID 19167446)
- [Coumestrol co-treated with Resveratrol] results in increased expression of SGO2 mRNA (PMID 19167446)
- [Coumestrol co-treated with 2,3-bis(3'-hydroxybenzyl)butyrolactone] results in decreased expression of SH3BGRL mRNA (PMID 19167446)
- [Coumestrol co-treated with Resveratrol] results in decreased expression of SH3BGRL mRNA (PMID 19167446)
- [Coumestrol co-treated with 2,3-bis(3'-hydroxybenzyl)butyrolactone] results in decreased expression of SH3BP4 mRNA (PMID 19167446)
- [Coumestrol co-treated with Resveratrol] results in decreased expression of SH3BP4 mRNA (PMID 19167446)
- [Coumestrol co-treated with 2,3-bis(3'-hydroxybenzyl)butyrolactone] results in decreased expression of SH3KBP1 mRNA (PMID 19167446)
- [Coumestrol co-treated with 2,3-bis(3'-hydroxybenzyl)butyrolactone] results in increased expression of SHCBP1 mRNA (PMID 19167446)
- [Coumestrol co-treated with Resveratrol] results in increased expression of SHCBP1 mRNA (PMID 19167446)
- [Coumestrol co-treated with 2,3-bis(3'-hydroxybenzyl)butyrolactone] results in decreased expression of SHISA2 mRNA (PMID 19167446)
- [Coumestrol co-treated with 2,3-bis(3'-hydroxybenzyl)butyrolactone] results in increased expression of SHMT1 mRNA (PMID 19167446)
- [Coumestrol co-treated with Resveratrol] results in increased expression of SHMT1 mRNA (PMID 19167446)
- [Coumestrol co-treated with 2,3-bis(3'-hydroxybenzyl)butyrolactone] results in increased expression of SHMT2 mRNA (PMID 19167446)
- [Coumestrol co-treated with Resveratrol] results in increased expression of SHMT2 mRNA (PMID 19167446)
- [Coumestrol co-treated with 2,3-bis(3'-hydroxybenzyl)butyrolactone] results in increased expression of SKA1 mRNA (PMID 19167446)
- [Coumestrol co-treated with Resveratrol] results in increased expression of SKA1 mRNA (PMID 19167446)
- [Coumestrol co-treated with 2,3-bis(3'-hydroxybenzyl)butyrolactone] results in increased expression of SKA2 mRNA (PMID 19167446)
- [Coumestrol co-treated with Resveratrol] results in increased expression of SKA2 mRNA (PMID 19167446)
- [Coumestrol co-treated with 2,3-bis(3'-hydroxybenzyl)butyrolactone] results in increased expression of SKA3 mRNA (PMID 19167446)
- [Coumestrol co-treated with Resveratrol] results in increased expression of SKA3 mRNA (PMID 19167446)
- [Coumestrol co-treated with Resveratrol] results in increased expression of SKAP2 mRNA (PMID 19167446)
- [Coumestrol co-treated with 2,3-bis(3'-hydroxybenzyl)butyrolactone] results in increased expression of SKP2 mRNA (PMID 19167446)
- [Coumestrol co-treated with Resveratrol] results in increased expression of SKP2 mRNA (PMID 19167446)
- [Coumestrol co-treated with 2,3-bis(3'-hydroxybenzyl)butyrolactone] results in increased expression of SLBP mRNA (PMID 19167446)
- [Coumestrol co-treated with Resveratrol] results in increased expression of SLBP mRNA (PMID 19167446)
- [Coumestrol co-treated with 2,3-bis(3'-hydroxybenzyl)butyrolactone] results in decreased expression of SLC12A2 mRNA (PMID 19167446)
- [Coumestrol co-treated with 2,3-bis(3'-hydroxybenzyl)butyrolactone] results in increased expression of SLC12A4 mRNA (PMID 19167446)
- [Coumestrol co-treated with Resveratrol] results in increased expression of SLC12A4 mRNA (PMID 19167446)
- [Coumestrol co-treated with 2,3-bis(3'-hydroxybenzyl)butyrolactone] results in decreased expression of SLC12A8 mRNA (PMID 19167446)
- [Coumestrol co-treated with Resveratrol] results in decreased expression of SLC17A5 mRNA (PMID 19167446)
- [Coumestrol co-treated with 2,3-bis(3'-hydroxybenzyl)butyrolactone] results in increased expression of SLC1A4 mRNA (PMID 19167446)
- [Coumestrol co-treated with Resveratrol] results in increased expression of SLC1A4 mRNA (PMID 19167446)
- [Coumestrol co-treated with 2,3-bis(3'-hydroxybenzyl)butyrolactone] results in increased expression of SLC25A11 mRNA (PMID 19167446)
- [Coumestrol co-treated with 2,3-bis(3'-hydroxybenzyl)butyrolactone] results in increased expression of SLC25A39 mRNA (PMID 19167446)
- [Coumestrol co-treated with 2,3-bis(3'-hydroxybenzyl)butyrolactone] results in decreased expression of SLC26A11 mRNA (PMID 19167446)
- [Coumestrol co-treated with Resveratrol] results in decreased expression of SLC26A11 mRNA (PMID 19167446)
- [Coumestrol co-treated with Resveratrol] results in increased expression of SLC26A2 mRNA (PMID 19167446)
- [Coumestrol co-treated with 2,3-bis(3'-hydroxybenzyl)butyrolactone] results in increased expression of SLC27A2 mRNA (PMID 19167446)
- [Coumestrol co-treated with Resveratrol] results in increased expression of SLC27A2 mRNA (PMID 19167446)
- [Coumestrol co-treated with 2,3-bis(3'-hydroxybenzyl)butyrolactone] results in increased expression of SLC27A3 mRNA (PMID 19167446)
- [Coumestrol co-treated with 2,3-bis(3'-hydroxybenzyl)butyrolactone] results in increased expression of SLC29A1 mRNA (PMID 19167446)
- [Coumestrol co-treated with 2,3-bis(3'-hydroxybenzyl)butyrolactone] results in increased expression of SLC2A4RG mRNA (PMID 19167446)
- [Coumestrol co-treated with 2,3-bis(3'-hydroxybenzyl)butyrolactone] results in decreased expression of SLC35D2 mRNA (PMID 19167446)
- [Coumestrol co-treated with 2,3-bis(3'-hydroxybenzyl)butyrolactone] results in increased expression of SLC37A4 mRNA (PMID 19167446)
- [Coumestrol co-treated with 2,3-bis(3'-hydroxybenzyl)butyrolactone] results in increased expression of SLC39A8 mRNA (PMID 19167446)
- [Coumestrol co-treated with Resveratrol] results in increased expression of SLC39A8 mRNA (PMID 19167446)
- [Coumestrol co-treated with 2,3-bis(3'-hydroxybenzyl)butyrolactone] results in increased expression of SLC6A14 mRNA (PMID 19167446)
- [Coumestrol co-treated with Resveratrol] results in increased expression of SLC6A14 mRNA (PMID 19167446)
- [Coumestrol co-treated with 2,3-bis(3'-hydroxybenzyl)butyrolactone] results in increased expression of SLC7A1 mRNA (PMID 19167446)
- [Coumestrol co-treated with 2,3-bis(3'-hydroxybenzyl)butyrolactone] results in decreased expression of SLC7A11 mRNA (PMID 19167446)
- [Coumestrol co-treated with 2,3-bis(3'-hydroxybenzyl)butyrolactone] results in increased expression of SLC7A5 mRNA (PMID 19167446)
- [Coumestrol co-treated with Resveratrol] results in increased expression of SLC7A5 mRNA (PMID 19167446)
- [Coumestrol co-treated with 2,3-bis(3'-hydroxybenzyl)butyrolactone] results in increased expression of SLF1 mRNA (PMID 19167446)
- [Coumestrol co-treated with Resveratrol] results in increased expression of SLF1 mRNA (PMID 19167446)
- [Coumestrol co-treated with 2,3-bis(3'-hydroxybenzyl)butyrolactone] results in decreased expression of SMAD2 mRNA (PMID 19167446)
- [Coumestrol co-treated with 2,3-bis(3'-hydroxybenzyl)butyrolactone] results in decreased expression of SMAD3 mRNA (PMID 19167446)
- [Coumestrol co-treated with 2,3-bis(3'-hydroxybenzyl)butyrolactone] results in increased expression of SMC1A mRNA (PMID 19167446)
- [Coumestrol co-treated with Resveratrol] results in increased expression of SMC1A mRNA (PMID 19167446)
- [Coumestrol co-treated with 2,3-bis(3'-hydroxybenzyl)butyrolactone] results in increased expression of SMC2 mRNA (PMID 19167446)
- [Coumestrol co-treated with Resveratrol] results in increased expression of SMC2 mRNA (PMID 19167446)
- [Coumestrol co-treated with 2,3-bis(3'-hydroxybenzyl)butyrolactone] results in increased expression of SMC4 mRNA (PMID 19167446)
- [Coumestrol co-treated with Resveratrol] results in increased expression of SMC4 mRNA (PMID 19167446)
- [Coumestrol co-treated with 2,3-bis(3'-hydroxybenzyl)butyrolactone] results in decreased expression of SMYD2 mRNA (PMID 19167446)
- [Coumestrol co-treated with 2,3-bis(3'-hydroxybenzyl)butyrolactone] results in decreased expression of SNHG7 mRNA (PMID 19167446)
- [Coumestrol co-treated with Resveratrol] results in decreased expression of SNHG7 mRNA (PMID 19167446)
- [Coumestrol co-treated with 2,3-bis(3'-hydroxybenzyl)butyrolactone] results in decreased expression of SNN mRNA (PMID 19167446)
- [Coumestrol co-treated with 2,3-bis(3'-hydroxybenzyl)butyrolactone] results in decreased expression of SNORA24 mRNA (PMID 19167446)
- [Coumestrol co-treated with 2,3-bis(3'-hydroxybenzyl)butyrolactone] results in decreased expression of SNORD52 mRNA (PMID 19167446)
- [Coumestrol co-treated with 2,3-bis(3'-hydroxybenzyl)butyrolactone] results in increased expression of SNRNP25 mRNA (PMID 19167446)
- [Coumestrol co-treated with Resveratrol] results in increased expression of SNRNP25 mRNA (PMID 19167446)
- [Coumestrol co-treated with 2,3-bis(3'-hydroxybenzyl)butyrolactone] results in increased expression of SNRPA1 mRNA (PMID 19167446)
- [Coumestrol co-treated with Resveratrol] results in increased expression of SNRPA1 mRNA (PMID 19167446)
- [Coumestrol co-treated with 2,3-bis(3'-hydroxybenzyl)butyrolactone] results in increased expression of SNRPB mRNA (PMID 19167446)
- [Coumestrol co-treated with 2,3-bis(3'-hydroxybenzyl)butyrolactone] results in increased expression of SNX10 mRNA (PMID 19167446)
- [Coumestrol co-treated with Resveratrol] results in increased expression of SNX10 mRNA (PMID 19167446)
- [Coumestrol co-treated with 2,3-bis(3'-hydroxybenzyl)butyrolactone] results in increased expression of SNX24 mRNA (PMID 19167446)
- [Coumestrol co-treated with 2,3-bis(3'-hydroxybenzyl)butyrolactone] results in decreased expression of SNX29 mRNA (PMID 19167446)
- [Coumestrol co-treated with 2,3-bis(3'-hydroxybenzyl)butyrolactone] results in decreased expression of SNX6 mRNA (PMID 19167446)
- [Coumestrol co-treated with 2,3-bis(3'-hydroxybenzyl)butyrolactone] results in decreased expression of SNX9 mRNA (PMID 19167446)
- [Coumestrol co-treated with 2,3-bis(3'-hydroxybenzyl)butyrolactone] results in decreased expression of SOCS2 mRNA (PMID 19167446)
- [Coumestrol co-treated with Resveratrol] results in decreased expression of SOCS2 mRNA (PMID 19167446)
- [Coumestrol co-treated with 2,3-bis(3'-hydroxybenzyl)butyrolactone] results in increased expression of SOX3 mRNA (PMID 19167446)
- [Coumestrol co-treated with Resveratrol] results in increased expression of SOX3 mRNA (PMID 19167446)
- [Coumestrol co-treated with 2,3-bis(3'-hydroxybenzyl)butyrolactone] results in decreased expression of SOX4 mRNA (PMID 19167446)
- [Coumestrol co-treated with Resveratrol] results in decreased expression of SOX4 mRNA (PMID 19167446)
- [Coumestrol co-treated with 2,3-bis(3'-hydroxybenzyl)butyrolactone] results in decreased expression of SOX9 mRNA (PMID 19167446)
- [Coumestrol co-treated with 2,3-bis(3'-hydroxybenzyl)butyrolactone] results in increased expression of SPAG5 mRNA (PMID 19167446)
- [Coumestrol co-treated with Resveratrol] results in increased expression of SPAG5 mRNA (PMID 19167446)
- [Coumestrol co-treated with Resveratrol] results in decreased expression of SPATA20 mRNA (PMID 19167446)
- [Coumestrol co-treated with 2,3-bis(3'-hydroxybenzyl)butyrolactone] results in decreased expression of SPATA7 mRNA (PMID 19167446)
- [Coumestrol co-treated with Resveratrol] results in decreased expression of SPATA7 mRNA (PMID 19167446)
- [Coumestrol co-treated with 2,3-bis(3'-hydroxybenzyl)butyrolactone] results in increased expression of SPC24 mRNA (PMID 19167446)
- [Coumestrol co-treated with Resveratrol] results in increased expression of SPC24 mRNA (PMID 19167446)
- [Coumestrol co-treated with 2,3-bis(3'-hydroxybenzyl)butyrolactone] results in increased expression of SPC25 mRNA (PMID 19167446)
- [Coumestrol co-treated with Resveratrol] results in increased expression of SPC25 mRNA (PMID 19167446)
- [Coumestrol co-treated with Resveratrol] results in decreased expression of SPDEF mRNA (PMID 19167446)
- [Coumestrol co-treated with 2,3-bis(3'-hydroxybenzyl)butyrolactone] results in increased expression of SPDL1 mRNA (PMID 19167446)
- [Coumestrol co-treated with Resveratrol] results in increased expression of SPDL1 mRNA (PMID 19167446)
- [Coumestrol co-treated with 2,3-bis(3'-hydroxybenzyl)butyrolactone] results in increased expression of SPIN4 mRNA (PMID 19167446)
- [Coumestrol co-treated with Resveratrol] results in increased expression of SPIN4 mRNA (PMID 19167446)
- [Coumestrol co-treated with 2,3-bis(3'-hydroxybenzyl)butyrolactone] results in decreased expression of SPRED2 mRNA (PMID 19167446)
- [Coumestrol co-treated with 2,3-bis(3'-hydroxybenzyl)butyrolactone] results in decreased expression of SQOR mRNA (PMID 19167446)
- [Coumestrol co-treated with Resveratrol] results in decreased expression of SQOR mRNA (PMID 19167446)
- [Coumestrol co-treated with 2,3-bis(3'-hydroxybenzyl)butyrolactone] results in decreased expression of SQSTM1 mRNA (PMID 19167446)
- [Coumestrol co-treated with 2,3-bis(3'-hydroxybenzyl)butyrolactone] results in increased expression of SRD5A3 mRNA (PMID 19167446)
- [Coumestrol co-treated with 2,3-bis(3'-hydroxybenzyl)butyrolactone] results in decreased expression of SRI mRNA (PMID 19167446)
- [Coumestrol co-treated with 2,3-bis(3'-hydroxybenzyl)butyrolactone] results in increased expression of SRM mRNA (PMID 19167446)
- [Coumestrol co-treated with 2,3-bis(3'-hydroxybenzyl)butyrolactone] results in increased expression of SRPRB mRNA (PMID 19167446)
- [Coumestrol co-treated with Resveratrol] results in increased expression of SRR mRNA (PMID 19167446)
- [Coumestrol co-treated with 2,3-bis(3'-hydroxybenzyl)butyrolactone] results in increased expression of SRRT mRNA (PMID 19167446)
- [Coumestrol co-treated with 2,3-bis(3'-hydroxybenzyl)butyrolactone] results in increased expression of SRSF1 mRNA (PMID 19167446)
- [Coumestrol co-treated with Resveratrol] results in increased expression of SRSF10 mRNA (PMID 19167446)
- [Coumestrol co-treated with 2,3-bis(3'-hydroxybenzyl)butyrolactone] results in decreased expression of SSBP2 mRNA (PMID 19167446)
- [Coumestrol co-treated with 2,3-bis(3'-hydroxybenzyl)butyrolactone] results in increased expression of SSRP1 mRNA (PMID 19167446)
- [Coumestrol co-treated with Resveratrol] results in increased expression of SSRP1 mRNA (PMID 19167446)
- [Coumestrol co-treated with Resveratrol] results in increased expression of SSX2IP mRNA (PMID 19167446)
- [Coumestrol co-treated with Resveratrol] results in decreased expression of ST3GAL1 mRNA (PMID 19167446)
- [Coumestrol co-treated with 2,3-bis(3'-hydroxybenzyl)butyrolactone] results in decreased expression of ST8SIA4 mRNA (PMID 19167446)
- [Coumestrol co-treated with Resveratrol] results in decreased expression of ST8SIA4 mRNA (PMID 19167446)
- [Coumestrol co-treated with 2,3-bis(3'-hydroxybenzyl)butyrolactone] results in increased expression of STIL mRNA (PMID 19167446)
- [Coumestrol co-treated with Resveratrol] results in increased expression of STIL mRNA (PMID 19167446)
- [Coumestrol co-treated with 2,3-bis(3'-hydroxybenzyl)butyrolactone] results in decreased expression of STK38L mRNA (PMID 19167446)
- [Coumestrol co-treated with Resveratrol] results in decreased expression of STK38L mRNA (PMID 19167446)
- [Coumestrol co-treated with 2,3-bis(3'-hydroxybenzyl)butyrolactone] results in increased expression of STMN1 mRNA (PMID 19167446)
- [Coumestrol co-treated with Resveratrol] results in increased expression of STMN1 mRNA (PMID 19167446)
- [Coumestrol co-treated with 2,3-bis(3'-hydroxybenzyl)butyrolactone] results in decreased expression of STON2 mRNA (PMID 19167446)
- [Coumestrol co-treated with 2,3-bis(3'-hydroxybenzyl)butyrolactone] results in decreased expression of STRN3 mRNA (PMID 19167446)
- [Coumestrol co-treated with Resveratrol] results in decreased expression of STRN3 mRNA (PMID 19167446)
- [Coumestrol co-treated with 2,3-bis(3'-hydroxybenzyl)butyrolactone] results in decreased expression of STX3 mRNA (PMID 19167446)
- [Coumestrol co-treated with 2,3-bis(3'-hydroxybenzyl)butyrolactone] results in decreased expression of STX7 mRNA (PMID 19167446)
- [Coumestrol co-treated with Resveratrol] results in increased expression of SULF1 mRNA (PMID 19167446)
- [Coumestrol co-treated with 2,3-bis(3'-hydroxybenzyl)butyrolactone] results in increased expression of SULF2 mRNA (PMID 19167446)
- [Coumestrol co-treated with 2,3-bis(3'-hydroxybenzyl)butyrolactone] results in increased expression of SUPT16H mRNA (PMID 19167446)
- [Coumestrol co-treated with Resveratrol] results in increased expression of SUV39H1 mRNA (PMID 19167446)
- [Coumestrol co-treated with 2,3-bis(3'-hydroxybenzyl)butyrolactone] results in increased expression of SUV39H2 mRNA (PMID 19167446)
- [Coumestrol co-treated with Resveratrol] results in increased expression of SUV39H2 mRNA (PMID 19167446)
- [Coumestrol co-treated with 2,3-bis(3'-hydroxybenzyl)butyrolactone] results in decreased expression of SWAP70 mRNA (PMID 19167446)
- [Coumestrol co-treated with Resveratrol] results in increased expression of SYBU mRNA (PMID 19167446)
- [Coumestrol co-treated with 2,3-bis(3'-hydroxybenzyl)butyrolactone] results in increased expression of SYCE2 mRNA (PMID 19167446)
- [Coumestrol co-treated with 2,3-bis(3'-hydroxybenzyl)butyrolactone] results in decreased expression of SYDE2 mRNA (PMID 19167446)
- [Coumestrol co-treated with 2,3-bis(3'-hydroxybenzyl)butyrolactone] results in decreased expression of SYNGR3 mRNA (PMID 19167446)
- [Coumestrol co-treated with Resveratrol] results in decreased expression of SYNGR3 mRNA (PMID 19167446)
- [Coumestrol co-treated with 2,3-bis(3'-hydroxybenzyl)butyrolactone] results in decreased expression of SYTL2 mRNA (PMID 19167446)
- [Coumestrol co-treated with Resveratrol] results in decreased expression of SYTL2 mRNA (PMID 19167446)
- [Coumestrol co-treated with 2,3-bis(3'-hydroxybenzyl)butyrolactone] results in increased expression of SYTL4 mRNA (PMID 19167446)
- [Coumestrol co-treated with Resveratrol] results in increased expression of SYTL4 mRNA (PMID 19167446)
- [Coumestrol co-treated with 2,3-bis(3'-hydroxybenzyl)butyrolactone] results in increased expression of SYTL5 mRNA (PMID 19167446)
- [Coumestrol co-treated with Resveratrol] results in increased expression of SYTL5 mRNA (PMID 19167446)
- [Coumestrol co-treated with 2,3-bis(3'-hydroxybenzyl)butyrolactone] results in increased expression of TACC3 mRNA (PMID 19167446)
- [Coumestrol co-treated with Resveratrol] results in increased expression of TACC3 mRNA (PMID 19167446)
- [Coumestrol co-treated with 2,3-bis(3'-hydroxybenzyl)butyrolactone] results in decreased expression of TACSTD2 mRNA (PMID 19167446)
- [Coumestrol co-treated with 2,3-bis(3'-hydroxybenzyl)butyrolactone] results in increased expression of TAF5 mRNA (PMID 19167446)
- [Coumestrol co-treated with Resveratrol] results in increased expression of TAF5 mRNA (PMID 19167446)
- [Coumestrol co-treated with 2,3-bis(3'-hydroxybenzyl)butyrolactone] results in decreased expression of TANC2 mRNA (PMID 19167446)
- [Coumestrol co-treated with 2,3-bis(3'-hydroxybenzyl)butyrolactone] results in decreased expression of TAOK3 mRNA (PMID 19167446)
